Pathway figure: Scheme of Lcm biosynthetic gene cluster (lcm BGC) (a) and proposed sequence for the Lcm PKS assembly line (b) with the tailoring reactions (c)
Paper: Eliciting the silent lucensomycin biosynthetic pathway in Streptomyces cyanogenus S136 via manipulation of the global regulatory gene adpA. Oleksandr Yushchuk, et al. Sci Rep. 2021;11:3507. PMC7875965, F3

Caption: A scheme of Lcm biosynthetic gene cluster (lcm BGC) (a) and proposed sequence for the Lcm PKS assembly line (b) with the tailoring reactions (c). For more details, please see the main text and Table .
